Automatic matches of the figure's words to Homo sapiens gene names (unchecked): DHH, IHH, SHH

Caption: VSD associated with cholesterol deficiency. Cholesterol is essential for 2 of the most important resources required for male sex differentiation: androgen synthesis and HH signaling. Within the fetal testis, Sertoli cells produce DHH, which diffuses to the interstitium where it interacts with PTCH receptors to stimulate fetal Leydig cell differentiation. Bound PTCH releases SMO to stabilize the activated GLI3 transcription factor (GLI3A), which, likely along with GLI2A, stimulates steroidogenic pathway genes to initiate and maintain androgen production. Fetal Leydig cells produce androstenedione, which is converted to testosterone in Sertoli cells. Testosterone is released into fetal circulation and converted to dihydrotestosterone (DHT) in target tissues to promote urogenital development in cooperation with SHH/IHH signaling pathways. Cholesterol deficiency leads to defective androgen production and DHH signaling within the fetal testis, and defective SHH/IHH signaling in the urogenital organs, ultimately resulting in VSD. Abbreviations: DHH, Desert hedgehog; HH, hedgehog; IHH, Indian hedgehog; PTCH, Patched; SHH, Sonic hedgehog; VSD, variations of sex development.
Paper: Cholesterol Contributes to Male Sex Differentiation Through Its Developmental Role in Androgen Synthesis and Hedgehog Signaling. Anbarasi Kothandapani, et al. Endocrinology. 2021 Jul;162(7):bqab066. PMC8168945, F6
Pathway figure: Cholesterol Contributes to Male Sex Differentiation Through Its Developmental Role in Androgen Synthesis and Hedgehog Signaling
